Data on one enzyme class from the literature (BRENDA) (part 5 of 8)
Reaction: cleavage of peptide bonds with very broad specificity
Crystal structure in Saccharomyces cerevisiae: hanging drop vapour diffusion method, structure of the 20S proteasome/TMC-95A complex [Groll 2001]; vapor diffusion method [Groll 2005]; in complex with bortezomib, hanging drop vapour diffusion method at 24°C in 30 mM MgOAc, 100 mM MES (pH 7.2), and 10% 2-methyl-2,4-pentanediol [Groll 2006]; purified 20S protease core, X-ray diffraction structure determination and analysis [Kim 2011]; enzyme core particle with the alpha7DELTAN mutation, hanging drop vapor diffusion method, using 0.1 M MES (pH 6.5), 50 mM magnesium acetate, and 14% (v/v) 2-methyl-2,4-pentanediol [Yashiroda 2015]; cryo-EM structures of the actively ATP-hydrolyzing, substrate-engaged 26S proteasome with four distinct motor conformations. Structures suggest a ubiquitin capture mechanism, in which mechanical pulling on the substrate by the AAA+ motor delivers ubiquitin modifications directly into the Rpn11 catalytic groove and accelerates isopeptide cleavage for efficient, cotranslocational deubiquitination. The substrate polypeptide traverses from the Rpn11 deubiquitinase, through the AAA+ motor, and into the core peptidase. The proteasomal motor thereby adopts staircase arrangements with five substrate-engaged subunits and one disengaged subunit. Four of the substrate-engaged subunits are ATP bound, whereas the subunit at the bottom of the staircase and the disengaged subunit are bound to ADP [de la Pena 2018]
Cloning in Saccharomyces cerevisiae: expressed in Escherichia coli BL21(DE3) cells [Yashiroda 2015]
Purification in Saccharomyces cerevisiae: nickel affinity chromatography [Iwanczyk 2006]; Superose 6 gel filtration and Superdex 200 gel filtration [Isono 2007]; development of an integrated proteomic approach, QTAX, for quantitative analysis of tandem affinity purified in vivo cross-linked protein complexes to capture protein interactions of all natures in a single analysis, overview. Investigation of cell cycle specific proteasome interaction networks. Wild-type and RPN11-HBH cells are synchronized in three phases (G1, S, and M) before cross-linking and tandem affinity purification using nickel affinity resin and streptavidin beads after lysis using buffer containing 8 M urea, 300 mM NaCl, 50 mM NaH2PO4, 0.5% Igepal, 20 mM imidazole, and 1 mM PMSF, pH 8.5 [Kaake 2010]; anti-Flag M2 agarose bead chromatography, and gel filtration [Yashiroda 2015]
Substrates and products in Trypanosoma brucei: benzyloxycarbonyl-Arg-Arg-7-amido-4-methylcoumarin + H2O -> ? [Lomo 1997]; benzyloxycarbonyl-Gly-Gly-Leu-7-amido-4-methylcoumarin + H2O -> ? [Lomo 1997]; benzyloxycarbonyl-Leu-Leu-Glu-beta-naphthylamide + H2O -> ? [Lomo 1997]; benzyloxycarbonyl-Phe-Arg-7-amido-4-methylcoumarin + H2O -> ? [Lomo 1997]; 4-hydroxy-3-nitrophenol-Leu-Leu-Asn-vinylsulfone + H2O -> ? [Wang 2003]; 4-hydroxy-3-nitrophenyl-Leu-Leu-Lys-vinylsulfone + H2O -> ? [Wang 2003]; acetyl-EPFD-7-amido-4-carbamoylcoumarin + H2O -> ? [Wang 2003]; acetyl-norleucine-Arg-norleucine-Arg-7-amido-4-carbamoylcoumarin + H2O -> ? [Wang 2003]; acetyl-YWTQ-7-amido-4-carbamoylcoumarin + H2O -> ? [Wang 2003]; Gly-Gly-Arg-7-amido-4-methylcoumarin + H2O -> ? [Wang 2003]; overall substrate preference for hydrophobic residues at the P1 to P4 positions in a substrate. This overall stringency is relaxed in the 11 S regulatory (PA26)-20 S proteasome complex, which shows both appreciable activities for cleavage after acidic amino acids and a broadened activity for cleavage after basic amino acids. The 20S proteasome shows appreciable activity for cleavage after P1-Gln that is minimally observed in the human counterpart [Wang 2003]; succinyl-Leu-Leu-Val-Tyr-7-amido-4-methylcoumarin + H2O -> ? [Wang 2003]; Tyr-Leu-Leu-Leu-vinylsulfone + H2O -> ? [Wang 2003]
Inhibitors (-) in Trypanosoma brucei: chymostatin (inhibits chymotrypsin-like activity) [Lomo 1997]; leupeptin (inhibits trypsin-like activity) [Lomo 1997]; leupeptin (IC50: 0.0015 mM, inhibition of hydrolysis of Gly-Gly-Arg-7-amido-4-methylcoumarin, most potent inhibitor for hydrolysis of Gly-Gly-Arg-7-amido-4-methylcoumarin. IC50: 0.1 mM, inhibition of hydrolysis of succinyl-Leu-Leu-Val-Tyr-7-amido-4-methylcoumarin) [Wang 2003]; NPLLLVS (IC50: 0.04 mM, inhibition of hydrolysis of Gly-Gly-Arg-7-amido-4-methylcoumarin. IC50: 0.007 mM, inhibition of hydrolysis of succinyl-Leu-Leu-Val-Tyr-7-amido-4-methylcoumarin, most potent inhibitor for hydrolysis of succinyl-Leu-Leu-Val-Tyr-7-amido-4-methylcoumarin) [Wang 2003]; NPLLNVS (IC50: 0.063 mM, inhibition of hydrolysis of Gly-Gly-Arg-7-amido-4-carbamoylcoumarin. IC50: 0.077 mM, inhibition of hydrolysis of succinyl-Leu-Leu-Val-Tyr-7-amido-4-methylcoumarin) [Wang 2003]; YLLLVS (IC50: 0.048 mM, inhibition of hydrolysis of Gly-Gly-Arg-7-amido-4-methylcoumarin. IC50: 0.033 mM, inhibition of hydrolysis of succinyl-Leu-Leu-Val-Tyr-7-amido-4-methylcoumarin) [Wang 2003]
IC50 in Trypanosoma brucei: 0.007 mM for NPLLLVS (IC50: 0.04 mM, inhibition of hydrolysis of Gly-Gly-Arg-7-amido-4-methylcoumarin. IC50: 0.007 mM, inhibition of hydrolysis of succinyl-Leu-Leu-Val-Tyr-7-amido-4-methylcoumarin, most potent inhibitor for hydrolysis of succinyl-Leu-Leu-Val-Tyr-7-amido-4-meth) [Wang 2003]; 0.033 mM for YLLLVS (IC50: 0.048 mM, inhibition of hydrolysis of Gly-Gly-Arg-7-amido-4-methylcoumarin. IC50: 0.033 mM, inhibition of hydrolysis of succinyl-Leu-Leu-Val-Tyr-7-amido-4-methylcoumarin) [Wang 2003]; 0.077 mM for NPLLNVS (IC50: 0.063 mM, inhibition of hydrolysis of Gly-Gly-Arg-7-amido-4-carbamoylcoumarin. IC50: 0.077 mM, inhibition of hydrolysis of succinyl-Leu-Leu-Val-Tyr-7-amido-4-methylcoumarin) [Wang 2003]; 0.1 mM for leupeptin (IC50: 0.0015 mM, inhibition of hydrolysis of Gly-Gly-Arg-7-amido-4-methylcoumarin, most potent inhibitor for hydrolysis of Gly-Gly-Arg-7-amido-4-methylcoumarin. IC50: 0.1 mM, inhibition of hydrolysis of succinyl-Leu-Leu-Val-Tyr-7-amido-4-methylcoumarin) [Wang 2003]
KM in Trypanosoma brucei: 0.038 mM for acetyl-YWTQ-7-amido-4-carbamoylcoumarin (pH 7.8, 25°C) [Wang 2003]; 0.088 mM for acetyl-EPFD-7-amido-4-carbamoylcoumarin (pH 7.8, 25°C) [Wang 2003]; 0.67 mM for acetyl-norleucine-Arg-norleucine-Arg-7-amido-4-carbamoylcoumarin (pH 7.8, 25°C) [Wang 2003]
kcat in Trypanosoma brucei: 0.031-0.51 s-1 for acetyl-norleucine-Arg-norleucine-Arg-7-amido-4-carbamoylcoumarin (pH 7.8, 25°C) [Wang 2003]; 2.7 s-1 for acetyl-EPFD-7-amido-4-carbamoylcoumarin (pH 7.8, 25°C) [Wang 2003]; 3.3 s-1 for acetyl-YWTQ-7-amido-4-carbamoylcoumarin (pH 7.8, 25°C) [Wang 2003]; 4.67 s-1 for acetyl-YWTQ-7-amido-4-carbamoylcoumarin (pH 7.8, 25°C) [Wang 2003]; 8.15 s-1 for acetyl-norleucine-Arg-norleucine-Arg-7-amido-4-carbamoylcoumarin (pH 7.8, 25°C) [Wang 2003]
Specific activity in Trypanosoma brucei: 7.51 µmol/min/mg [Lomo 1997]
Source tissue in Trypanosoma brucei: bloodstream form [To 1997]; procyclic form [To 1997]
Post-translational modification in Trypanosoma brucei: proteolytic modification (the 20S proteasome is made up of seven alpha-subunits and seven beta-subunits. Of the seven beta-type subunits, five contain pro-sequences that are proteolytically removed during assembly, and three of them are predicted to be catalytic based on primary sequence) [Wang 2003]
Subunits in Trypanosoma brucei: tetradecamer (1 * 28000, alpha1, + 1 * 24300, alpha2, + 1 * 33000, alpha3, + 1 * 27000, alpha4, + 1 * 27500, alpha5, + 1 * 29000, alpha6, + 1 * 25000, alpha7, + 1 * 24700, beta1, + 1 * 24000, beta2, + 1 * 23200, beta3, + 1 * 23800, beta4, + 1 * 22700, beta5, + 1 * 24500, beta6, + 1 * 24000, beta7, the 20S proteasome is made up of seven alpha-subunits and seven beta-subunits. Of the seven beta-type subunits, five contain pro-sequences that are proteolytically removed during assembly, and three of them are predicted to be catalytic based on primary sequence) [Wang 2003]
Molecular weight in Trypanosoma brucei: 630000 Da (non-denaturing PAGE) [Lomo 1997]; 22700 Da (1 * 28000, alpha1, + 1 * 24300, alpha2, + 1 * 33000, alpha3, + 1 * 27000, alpha4, + 1 * 27500, alpha5, + 1 * 29000, alpha6, + 1 * 25000, alpha7, + 1 * 24700, beta1, + 1 * 24000, beta2, + 1 * 23200, beta3, + 1 * 23800, beta4, + 1 * 22700, beta5, + 1 * 24500, beta6, + 1 * 24000, beta7, the 20S proteasome is made up of seven alpha-subunits and seven beta-subunits. Of the seven beta-type subunits, five contain pro-sequences that are proteolytically removed during assembly, and three of them are predicted to be catalytic based on primary sequence) [Wang 2003]; 23200 Da (1 * 28000, alpha1, + 1 * 24300, alpha2, + 1 * 33000, alpha3, + 1 * 27000, alpha4, + 1 * 27500, alpha5, + 1 * 29000, alpha6, + 1 * 25000, alpha7, + 1 * 24700, beta1, + 1 * 24000, beta2, + 1 * 23200, beta3, + 1 * 23800, beta4, + 1 * 22700, beta5, + 1 * 24500, beta6, + 1 * 24000, beta7, the 20S proteasome is made up of seven alpha-subunits and seven beta-subunits. Of the seven beta-type subunits, five contain pro-sequences that are proteolytically removed during assembly, and three of them are predicted to be catalytic based on primary sequence) [Wang 2003]; 23800 Da (1 * 28000, alpha1, + 1 * 24300, alpha2, + 1 * 33000, alpha3, + 1 * 27000, alpha4, + 1 * 27500, alpha5, + 1 * 29000, alpha6, + 1 * 25000, alpha7, + 1 * 24700, beta1, + 1 * 24000, beta2, + 1 * 23200, beta3, + 1 * 23800, beta4, + 1 * 22700, beta5, + 1 * 24500, beta6, + 1 * 24000, beta7, the 20S proteasome is made up of seven alpha-subunits and seven beta-subunits. Of the seven beta-type subunits, five contain pro-sequences that are proteolytically removed during assembly, and three of them are predicted to be catalytic based on primary sequence) [Wang 2003]; 24000 Da (1 * 28000, alpha1, + 1 * 24300, alpha2, + 1 * 33000, alpha3, + 1 * 27000, alpha4, + 1 * 27500, alpha5, + 1 * 29000, alpha6, + 1 * 25000, alpha7, + 1 * 24700, beta1, + 1 * 24000, beta2, + 1 * 23200, beta3, + 1 * 23800, beta4, + 1 * 22700, beta5, + 1 * 24500, beta6, + 1 * 24000, beta7, the 20S proteasome is made up of seven alpha-subunits and seven beta-subunits. Of the seven beta-type subunits, five contain pro-sequences that are proteolytically removed during assembly, and three of them are predicted to be catalytic based on primary sequence) [Wang 2003]; 24300 Da (1 * 28000, alpha1, + 1 * 24300, alpha2, + 1 * 33000, alpha3, + 1 * 27000, alpha4, + 1 * 27500, alpha5, + 1 * 29000, alpha6, + 1 * 25000, alpha7, + 1 * 24700, beta1, + 1 * 24000, beta2, + 1 * 23200, beta3, + 1 * 23800, beta4, + 1 * 22700, beta5, + 1 * 24500, beta6, + 1 * 24000, beta7, the 20S proteasome is made up of seven alpha-subunits and seven beta-subunits. Of the seven beta-type subunits, five contain pro-sequences that are proteolytically removed during assembly, and three of them are predicted to be catalytic based on primary sequence) [Wang 2003]
Molecular weight in Trypanosoma brucei: 24500 Da (1 * 28000, alpha1, + 1 * 24300, alpha2, + 1 * 33000, alpha3, + 1 * 27000, alpha4, + 1 * 27500, alpha5, + 1 * 29000, alpha6, + 1 * 25000, alpha7, + 1 * 24700, beta1, + 1 * 24000, beta2, + 1 * 23200, beta3, + 1 * 23800, beta4, + 1 * 22700, beta5, + 1 * 24500, beta6, + 1 * 24000, beta7, the 20S proteasome is made up of seven alpha-subunits and seven beta-subunits. Of the seven beta-type subunits, five contain pro-sequences that are proteolytically removed during assembly, and three of them are predicted to be catalytic based on primary sequence) [Wang 2003]; 24700 Da (1 * 28000, alpha1, + 1 * 24300, alpha2, + 1 * 33000, alpha3, + 1 * 27000, alpha4, + 1 * 27500, alpha5, + 1 * 29000, alpha6, + 1 * 25000, alpha7, + 1 * 24700, beta1, + 1 * 24000, beta2, + 1 * 23200, beta3, + 1 * 23800, beta4, + 1 * 22700, beta5, + 1 * 24500, beta6, + 1 * 24000, beta7, the 20S proteasome is made up of seven alpha-subunits and seven beta-subunits. Of the seven beta-type subunits, five contain pro-sequences that are proteolytically removed during assembly, and three of them are predicted to be catalytic based on primary sequence) [Wang 2003]; 25000 Da (1 * 28000, alpha1, + 1 * 24300, alpha2, + 1 * 33000, alpha3, + 1 * 27000, alpha4, + 1 * 27500, alpha5, + 1 * 29000, alpha6, + 1 * 25000, alpha7, + 1 * 24700, beta1, + 1 * 24000, beta2, + 1 * 23200, beta3, + 1 * 23800, beta4, + 1 * 22700, beta5, + 1 * 24500, beta6, + 1 * 24000, beta7, the 20S proteasome is made up of seven alpha-subunits and seven beta-subunits. Of the seven beta-type subunits, five contain pro-sequences that are proteolytically removed during assembly, and three of them are predicted to be catalytic based on primary sequence) [Wang 2003]; 27000 Da (1 * 28000, alpha1, + 1 * 24300, alpha2, + 1 * 33000, alpha3, + 1 * 27000, alpha4, + 1 * 27500, alpha5, + 1 * 29000, alpha6, + 1 * 25000, alpha7, + 1 * 24700, beta1, + 1 * 24000, beta2, + 1 * 23200, beta3, + 1 * 23800, beta4, + 1 * 22700, beta5, + 1 * 24500, beta6, + 1 * 24000, beta7, the 20S proteasome is made up of seven alpha-subunits and seven beta-subunits. Of the seven beta-type subunits, five contain pro-sequences that are proteolytically removed during assembly, and three of them are predicted to be catalytic based on primary sequence) [Wang 2003]; 27500 Da (1 * 28000, alpha1, + 1 * 24300, alpha2, + 1 * 33000, alpha3, + 1 * 27000, alpha4, + 1 * 27500, alpha5, + 1 * 29000, alpha6, + 1 * 25000, alpha7, + 1 * 24700, beta1, + 1 * 24000, beta2, + 1 * 23200, beta3, + 1 * 23800, beta4, + 1 * 22700, beta5, + 1 * 24500, beta6, + 1 * 24000, beta7, the 20S proteasome is made up of seven alpha-subunits and seven beta-subunits. Of the seven beta-type subunits, five contain pro-sequences that are proteolytically removed during assembly, and three of them are predicted to be catalytic based on primary sequence) [Wang 2003]
Molecular weight in Trypanosoma brucei: 28000 Da (1 * 28000, alpha1, + 1 * 24300, alpha2, + 1 * 33000, alpha3, + 1 * 27000, alpha4, + 1 * 27500, alpha5, + 1 * 29000, alpha6, + 1 * 25000, alpha7, + 1 * 24700, beta1, + 1 * 24000, beta2, + 1 * 23200, beta3, + 1 * 23800, beta4, + 1 * 22700, beta5, + 1 * 24500, beta6, + 1 * 24000, beta7, the 20S proteasome is made up of seven alpha-subunits and seven beta-subunits. Of the seven beta-type subunits, five contain pro-sequences that are proteolytically removed during assembly, and three of them are predicted to be catalytic based on primary sequence) [Wang 2003]; 29000 Da (1 * 28000, alpha1, + 1 * 24300, alpha2, + 1 * 33000, alpha3, + 1 * 27000, alpha4, + 1 * 27500, alpha5, + 1 * 29000, alpha6, + 1 * 25000, alpha7, + 1 * 24700, beta1, + 1 * 24000, beta2, + 1 * 23200, beta3, + 1 * 23800, beta4, + 1 * 22700, beta5, + 1 * 24500, beta6, + 1 * 24000, beta7, the 20S proteasome is made up of seven alpha-subunits and seven beta-subunits. Of the seven beta-type subunits, five contain pro-sequences that are proteolytically removed during assembly, and three of them are predicted to be catalytic based on primary sequence) [Wang 2003]; 33000 Da (1 * 28000, alpha1, + 1 * 24300, alpha2, + 1 * 33000, alpha3, + 1 * 27000, alpha4, + 1 * 27500, alpha5, + 1 * 29000, alpha6, + 1 * 25000, alpha7, + 1 * 24700, beta1, + 1 * 24000, beta2, + 1 * 23200, beta3, + 1 * 23800, beta4, + 1 * 22700, beta5, + 1 * 24500, beta6, + 1 * 24000, beta7, the 20S proteasome is made up of seven alpha-subunits and seven beta-subunits. Of the seven beta-type subunits, five contain pro-sequences that are proteolytically removed during assembly, and three of them are predicted to be catalytic based on primary sequence) [Wang 2003]
pH optimum in Trypanosoma brucei: 7.8 (chymotrypsin-like activity) [Lomo 1997]; 8 (peptidylglutamyl peptide hydrolase activity) [Lomo 1997]; 10.5 (trypsin-like activity) [Lomo 1997]
pI in Trypanosoma brucei: pI-values of the subunits [Wang 2003]
Reaction and mechanism in Struthio camelus: cleavage of peptide bonds with very broad specificity (peptidylglutamyl peptide hydrolase, chymotrypsin-like and trypsin-like activities) [Klinkradt 1997]
Substrates and products in Struthio camelus: benzyloxycarbonyl-Gly-Gly-Leu-p-nitroanilide + H2O -> ? [Klinkradt 1997]; benzyloxycarbonyl-ARR-7-amido-4-methylcoumarin + H2O -> ? [Thomas 2002]; benzyloxycarbonyl-FR-7-amido-4-methylcoumarin + H2O -> ? [Thomas 2002]; benzyloxycarbonyl-GGL-7-amido-4-methylcoumarin + H2O -> benzyloxycarbonyl-GGL + 7-amino-4-methylcoumarin [Thomas 2002]; benzyloxycarbonyl-GGR-7-amido-4-methylcoumarin + H2O -> ? [Thomas 2002]; benzyloxycarbonyl-Gly-Gly-Leu-7-amido-4-methylcoumarin + H2O -> ? [Thomas 2002]; benzyloxycarbonyl-LLE-2-naphthylamide + H2O -> ? [Thomas 2002]; benzyloxycarbonyl-RR-7-amido-4-methylcoumarin + H2O -> ? [Thomas 2002]; H-VLK-7-amido-4-methylcoumarin + H2O -> ? (very-low activity) [Thomas 2002]; N-succinyl-LLVY-7-amido-4-methylcoumarin + H2O -> ? [Thomas 2002]; succinyl-AAF-7-amido-4-methylcoumarin + H2O -> ? [Thomas 2002]; succinyl-LLVY-7-amido-4-methylcoumarin + H2O -> succinyl-LLVY + 7-amino-4-methylcoumarin [Thomas 2002]; tert-butyloxycarbonyl-LRR-7-amido-4-methylcoumarin + H2O -> ? [Thomas 2002]
Metals and ions in Struthio camelus: PMSF (activates chymotrypsin-like activity) [Klinkradt 1997]
Inhibitors (-) in Struthio camelus: cetyltrimethylammonium bromide [Klinkradt 1997]; leupeptin (inhibits trypsin-like activity) [Klinkradt 1997]; p-chloromercuribenzoic acid [Klinkradt 1997]
KM in Struthio camelus: 0.051 mM for benzyloxycarbonyl-RR-7-amido-4-methylcoumarin [Thomas 2002]; 0.248 mM for benzyloxycarbonyl-ARR-7-amido-4-methylcoumarin [Thomas 2002]; 0.255 mM for benzyloxycarbonyl-LLE-2-naphthylamide [Thomas 2002]; 0.263 mM for succinyl-LLVY-7-amido-4-methylcoumarin [Thomas 2002]; 0.751 mM for benzyloxycarbonyl-GGL-7-amido-4-methylcoumarin [Thomas 2002]; 0.798 mM for benzyloxycarbonyl-GGR-7-amido-4-methylcoumarin [Thomas 2002]; 1.504 mM for succinyl-AAF-7-amido-4-methylcoumarin [Thomas 2002]
kcat in Struthio camelus: for succinyl-AAF-7-amido-4-methylcoumarin [Thomas 2002]; 0.052-2.1 s-1 for benzyloxycarbonyl-GGR-7-amido-4-methylcoumarin [Thomas 2002]; 0.143 s-1 for benzyloxycarbonyl-RR-7-amido-4-methylcoumarin [Thomas 2002]; 0.332 s-1 for benzyloxycarbonyl-LLE-2-naphthylamide [Thomas 2002]; 2.94 s-1 for benzyloxycarbonyl-ARR-7-amido-4-methylcoumarin [Thomas 2002]; 6.08 s-1 for succinyl-LLVY-7-amido-4-methylcoumarin [Thomas 2002]; 16.9 s-1 for benzyloxycarbonyl-GGL-7-amido-4-methylcoumarin [Thomas 2002]
Specific activity in Struthio camelus: 3.47 µmol/min/mg [Klinkradt 1997]
Source tissue in Struthio camelus: liver [Klinkradt 1997]; skeletal muscle [Thomas 2002]
Subunits in Struthio camelus: subunits from 20000-31000 [Klinkradt 1997]; a ladder of 22200-33500 Da bands detected on SDS-PAGE [Thomas 2002]
Molecular weight in Struthio camelus: 665000 Da (non-denaturing PAGE) [Klinkradt 1997]; 700000 Da [Thomas 2002]
pH optimum in Struthio camelus: 7 (chymptrypsin-like and peptidylglutamyl peptide hydrolase activity) [Klinkradt 1997]; 8 (for trypsin-like activity) [Klinkradt 1997]; 8 (peptidylglutamyl peptide hydrolase activity) [Thomas 2002]; 9 (chymotryptic-like activity) [Thomas 2002]; 11 (tryptic-like activity) [Thomas 2002]
Temperature optimum in Struthio camelus: 45 °C (peptidylglutamyl peptide hydrolase activity) [Klinkradt 1997]; 50 °C (chymotrypsin-like and trypsin-like activities) [Klinkradt 1997]; 40 °C (tryptic-like activity) [Thomas 2002]; 60 °C (chymotryptic-like activity) [Thomas 2002]; 70 °C (peptidylglutamyl peptide hydrolase activity) [Thomas 2002]
pI in Struthio camelus: 6.67 [Thomas 2002]
Thermal stability in Struthio camelus: 40 °C (stable up to, trypsin-like activity) [Thomas 2002]; 60 °C (stable up to, chymotrypsin-like activity and peptidylglutamyl peptide hydrolase activity) [Thomas 2002]
Natural substrates and products in Drosophila melanogaster: ubiquitinylated proteins -> ? (individual substrates unknown) [Hilt 1994]
Substrates and products in Drosophila melanogaster: succinyl-Leu-Leu-Val-Tyr-7-amido-4-methylcoumarin + H2O -> ? [Mueller 2006]
Localisation in Drosophila melanogaster: cytoplasm (during the previtellogenic phase of oogenesis, the proteasomes are localized exclusively in the cytoplasm of the follicular cells. This is followed by a huge nuclear accumulation during the vitellogenic phase of oogenesis) [Adam 2004]; nucleus (during the previtellogenic phase of oogenesis, the proteasomes are localized exclusively in the cytoplasm of the follicular cells. This is followed by a huge nuclear accumulation during the vitellogenic phase of oogenesis) [Adam 2004]
Source tissue in Drosophila melanogaster: embryo [Hölzl 2000]; ovary (before vitellogenesis (up to stage 6), there is a continuous accumulation of the proteasomes in the nucleus of the oocyte. The outset of vitellogenesis is accompanied by a sharp decline in the nuclear accumulation of the proteasomes: in a majority of the stage 10 oocytes, only weak proteasome staining is seen. In the nucleus of about 30% of the oocytes the proteasome is barely detectable) [Adam 2004]; larva [Mueller 2006]
Subunits in Drosophila melanogaster: octadecamer (1 * 113200, subunit p110, + 1 * 102300, subunit p97, + 1 * 56000, subunit P58, + 1 * 49300, subunit P56, + 1 + 57700, subunit p55, + 1 * 42600, subunit p54, + 1 * 47800, subunit p50, + 1 * 46900, subunit p48A, + 1 * 48500, subunit p48B, + 1 * 45400, subunit p42A, + 1 * 47300, subunit p42B, + 1 * 45800, subunit p42C, + 1 * 44200, subunit p42D, + 1 * 43800, subunit p39A, + 1 * 38500, subunit p39B, + 1 * 37700, subunit p37A, + 1 * 34400, subunit p37B, + 1 * 30200, subunit p30, theoretically determined by GENETYX-MAC 8.0) [Hölzl 2000]
Molecular weight in Drosophila melanogaster: 30200 Da (1 * 113200, subunit p110, + 1 * 102300, subunit p97, + 1 * 56000, subunit P58, + 1 * 49300, subunit P56, + 1 + 57700, subunit p55, + 1 * 42600, subunit p54, + 1 * 47800, subunit p50, + 1 * 46900, subunit p48A, + 1 * 48500, subunit p48B, + 1 * 45400, subunit p42A, + 1 * 47300, subunit p42B, + 1 * 45800, subunit p42C, + 1 * 44200, subunit p42D, + 1 * 43800, subunit p39A, + 1 * 38500, subunit p39B, + 1 * 37700, subunit p37A, + 1 * 34400, subunit p37B, + 1 * 30200, subunit p30, theoretically determined by GENETYX-MAC 8.0) [Hölzl 2000]; 34400 Da (1 * 113200, subunit p110, + 1 * 102300, subunit p97, + 1 * 56000, subunit P58, + 1 * 49300, subunit P56, + 1 + 57700, subunit p55, + 1 * 42600, subunit p54, + 1 * 47800, subunit p50, + 1 * 46900, subunit p48A, + 1 * 48500, subunit p48B, + 1 * 45400, subunit p42A, + 1 * 47300, subunit p42B, + 1 * 45800, subunit p42C, + 1 * 44200, subunit p42D, + 1 * 43800, subunit p39A, + 1 * 38500, subunit p39B, + 1 * 37700, subunit p37A, + 1 * 34400, subunit p37B, + 1 * 30200, subunit p30, theoretically determined by GENETYX-MAC 8.0) [Hölzl 2000]; 37700 Da (1 * 113200, subunit p110, + 1 * 102300, subunit p97, + 1 * 56000, subunit P58, + 1 * 49300, subunit P56, + 1 + 57700, subunit p55, + 1 * 42600, subunit p54, + 1 * 47800, subunit p50, + 1 * 46900, subunit p48A, + 1 * 48500, subunit p48B, + 1 * 45400, subunit p42A, + 1 * 47300, subunit p42B, + 1 * 45800, subunit p42C, + 1 * 44200, subunit p42D, + 1 * 43800, subunit p39A, + 1 * 38500, subunit p39B, + 1 * 37700, subunit p37A, + 1 * 34400, subunit p37B, + 1 * 30200, subunit p30, theoretically determined by GENETYX-MAC 8.0) [Hölzl 2000]; 38500 Da (1 * 113200, subunit p110, + 1 * 102300, subunit p97, + 1 * 56000, subunit P58, + 1 * 49300, subunit P56, + 1 + 57700, subunit p55, + 1 * 42600, subunit p54, + 1 * 47800, subunit p50, + 1 * 46900, subunit p48A, + 1 * 48500, subunit p48B, + 1 * 45400, subunit p42A, + 1 * 47300, subunit p42B, + 1 * 45800, subunit p42C, + 1 * 44200, subunit p42D, + 1 * 43800, subunit p39A, + 1 * 38500, subunit p39B, + 1 * 37700, subunit p37A, + 1 * 34400, subunit p37B, + 1 * 30200, subunit p30, theoretically determined by GENETYX-MAC 8.0) [Hölzl 2000]; 42600 Da (1 * 113200, subunit p110, + 1 * 102300, subunit p97, + 1 * 56000, subunit P58, + 1 * 49300, subunit P56, + 1 + 57700, subunit p55, + 1 * 42600, subunit p54, + 1 * 47800, subunit p50, + 1 * 46900, subunit p48A, + 1 * 48500, subunit p48B, + 1 * 45400, subunit p42A, + 1 * 47300, subunit p42B, + 1 * 45800, subunit p42C, + 1 * 44200, subunit p42D, + 1 * 43800, subunit p39A, + 1 * 38500, subunit p39B, + 1 * 37700, subunit p37A, + 1 * 34400, subunit p37B, + 1 * 30200, subunit p30, theoretically determined by GENETYX-MAC 8.0) [Hölzl 2000]
Molecular weight in Drosophila melanogaster: 43800 Da (1 * 113200, subunit p110, + 1 * 102300, subunit p97, + 1 * 56000, subunit P58, + 1 * 49300, subunit P56, + 1 + 57700, subunit p55, + 1 * 42600, subunit p54, + 1 * 47800, subunit p50, + 1 * 46900, subunit p48A, + 1 * 48500, subunit p48B, + 1 * 45400, subunit p42A, + 1 * 47300, subunit p42B, + 1 * 45800, subunit p42C, + 1 * 44200, subunit p42D, + 1 * 43800, subunit p39A, + 1 * 38500, subunit p39B, + 1 * 37700, subunit p37A, + 1 * 34400, subunit p37B, + 1 * 30200, subunit p30, theoretically determined by GENETYX-MAC 8.0) [Hölzl 2000]; 44200 Da (1 * 113200, subunit p110, + 1 * 102300, subunit p97, + 1 * 56000, subunit P58, + 1 * 49300, subunit P56, + 1 + 57700, subunit p55, + 1 * 42600, subunit p54, + 1 * 47800, subunit p50, + 1 * 46900, subunit p48A, + 1 * 48500, subunit p48B, + 1 * 45400, subunit p42A, + 1 * 47300, subunit p42B, + 1 * 45800, subunit p42C, + 1 * 44200, subunit p42D, + 1 * 43800, subunit p39A, + 1 * 38500, subunit p39B, + 1 * 37700, subunit p37A, + 1 * 34400, subunit p37B, + 1 * 30200, subunit p30, theoretically determined by GENETYX-MAC 8.0) [Hölzl 2000]; 45400 Da (1 * 113200, subunit p110, + 1 * 102300, subunit p97, + 1 * 56000, subunit P58, + 1 * 49300, subunit P56, + 1 + 57700, subunit p55, + 1 * 42600, subunit p54, + 1 * 47800, subunit p50, + 1 * 46900, subunit p48A, + 1 * 48500, subunit p48B, + 1 * 45400, subunit p42A, + 1 * 47300, subunit p42B, + 1 * 45800, subunit p42C, + 1 * 44200, subunit p42D, + 1 * 43800, subunit p39A, + 1 * 38500, subunit p39B, + 1 * 37700, subunit p37A, + 1 * 34400, subunit p37B, + 1 * 30200, subunit p30, theoretically determined by GENETYX-MAC 8.0) [Hölzl 2000]; 45800 Da (1 * 113200, subunit p110, + 1 * 102300, subunit p97, + 1 * 56000, subunit P58, + 1 * 49300, subunit P56, + 1 + 57700, subunit p55, + 1 * 42600, subunit p54, + 1 * 47800, subunit p50, + 1 * 46900, subunit p48A, + 1 * 48500, subunit p48B, + 1 * 45400, subunit p42A, + 1 * 47300, subunit p42B, + 1 * 45800, subunit p42C, + 1 * 44200, subunit p42D, + 1 * 43800, subunit p39A, + 1 * 38500, subunit p39B, + 1 * 37700, subunit p37A, + 1 * 34400, subunit p37B, + 1 * 30200, subunit p30, theoretically determined by GENETYX-MAC 8.0) [Hölzl 2000]; 46900 Da (1 * 113200, subunit p110, + 1 * 102300, subunit p97, + 1 * 56000, subunit P58, + 1 * 49300, subunit P56, + 1 + 57700, subunit p55, + 1 * 42600, subunit p54, + 1 * 47800, subunit p50, + 1 * 46900, subunit p48A, + 1 * 48500, subunit p48B, + 1 * 45400, subunit p42A, + 1 * 47300, subunit p42B, + 1 * 45800, subunit p42C, + 1 * 44200, subunit p42D, + 1 * 43800, subunit p39A, + 1 * 38500, subunit p39B, + 1 * 37700, subunit p37A, + 1 * 34400, subunit p37B, + 1 * 30200, subunit p30, theoretically determined by GENETYX-MAC 8.0) [Hölzl 2000]
Molecular weight in Drosophila melanogaster: 47300 Da (1 * 113200, subunit p110, + 1 * 102300, subunit p97, + 1 * 56000, subunit P58, + 1 * 49300, subunit P56, + 1 + 57700, subunit p55, + 1 * 42600, subunit p54, + 1 * 47800, subunit p50, + 1 * 46900, subunit p48A, + 1 * 48500, subunit p48B, + 1 * 45400, subunit p42A, + 1 * 47300, subunit p42B, + 1 * 45800, subunit p42C, + 1 * 44200, subunit p42D, + 1 * 43800, subunit p39A, + 1 * 38500, subunit p39B, + 1 * 37700, subunit p37A, + 1 * 34400, subunit p37B, + 1 * 30200, subunit p30, theoretically determined by GENETYX-MAC 8.0) [Hölzl 2000]; 47800 Da (1 * 113200, subunit p110, + 1 * 102300, subunit p97, + 1 * 56000, subunit P58, + 1 * 49300, subunit P56, + 1 + 57700, subunit p55, + 1 * 42600, subunit p54, + 1 * 47800, subunit p50, + 1 * 46900, subunit p48A, + 1 * 48500, subunit p48B, + 1 * 45400, subunit p42A, + 1 * 47300, subunit p42B, + 1 * 45800, subunit p42C, + 1 * 44200, subunit p42D, + 1 * 43800, subunit p39A, + 1 * 38500, subunit p39B, + 1 * 37700, subunit p37A, + 1 * 34400, subunit p37B, + 1 * 30200, subunit p30, theoretically determined by GENETYX-MAC 8.0) [Hölzl 2000]; 48500 Da (1 * 113200, subunit p110, + 1 * 102300, subunit p97, + 1 * 56000, subunit P58, + 1 * 49300, subunit P56, + 1 + 57700, subunit p55, + 1 * 42600, subunit p54, + 1 * 47800, subunit p50, + 1 * 46900, subunit p48A, + 1 * 48500, subunit p48B, + 1 * 45400, subunit p42A, + 1 * 47300, subunit p42B, + 1 * 45800, subunit p42C, + 1 * 44200, subunit p42D, + 1 * 43800, subunit p39A, + 1 * 38500, subunit p39B, + 1 * 37700, subunit p37A, + 1 * 34400, subunit p37B, + 1 * 30200, subunit p30, theoretically determined by GENETYX-MAC 8.0) [Hölzl 2000]; 49300 Da (1 * 113200, subunit p110, + 1 * 102300, subunit p97, + 1 * 56000, subunit P58, + 1 * 49300, subunit P56, + 1 + 57700, subunit p55, + 1 * 42600, subunit p54, + 1 * 47800, subunit p50, + 1 * 46900, subunit p48A, + 1 * 48500, subunit p48B, + 1 * 45400, subunit p42A, + 1 * 47300, subunit p42B, + 1 * 45800, subunit p42C, + 1 * 44200, subunit p42D, + 1 * 43800, subunit p39A, + 1 * 38500, subunit p39B, + 1 * 37700, subunit p37A, + 1 * 34400, subunit p37B, + 1 * 30200, subunit p30, theoretically determined by GENETYX-MAC 8.0) [Hölzl 2000]; 56000 Da (1 * 113200, subunit p110, + 1 * 102300, subunit p97, + 1 * 56000, subunit P58, + 1 * 49300, subunit P56, + 1 + 57700, subunit p55, + 1 * 42600, subunit p54, + 1 * 47800, subunit p50, + 1 * 46900, subunit p48A, + 1 * 48500, subunit p48B, + 1 * 45400, subunit p42A, + 1 * 47300, subunit p42B, + 1 * 45800, subunit p42C, + 1 * 44200, subunit p42D, + 1 * 43800, subunit p39A, + 1 * 38500, subunit p39B, + 1 * 37700, subunit p37A, + 1 * 34400, subunit p37B, + 1 * 30200, subunit p30, theoretically determined by GENETYX-MAC 8.0) [Hölzl 2000]
Molecular weight in Drosophila melanogaster: 102300 Da (1 * 113200, subunit p110, + 1 * 102300, subunit p97, + 1 * 56000, subunit P58, + 1 * 49300, subunit P56, + 1 + 57700, subunit p55, + 1 * 42600, subunit p54, + 1 * 47800, subunit p50, + 1 * 46900, subunit p48A, + 1 * 48500, subunit p48B, + 1 * 45400, subunit p42A, + 1 * 47300, subunit p42B, + 1 * 45800, subunit p42C, + 1 * 44200, subunit p42D, + 1 * 43800, subunit p39A, + 1 * 38500, subunit p39B, + 1 * 37700, subunit p37A, + 1 * 34400, subunit p37B, + 1 * 30200, subunit p30, theoretically determined by GENETYX-MAC 8.0) [Hölzl 2000]; 113200 Da (1 * 113200, subunit p110, + 1 * 102300, subunit p97, + 1 * 56000, subunit P58, + 1 * 49300, subunit P56, + 1 + 57700, subunit p55, + 1 * 42600, subunit p54, + 1 * 47800, subunit p50, + 1 * 46900, subunit p48A, + 1 * 48500, subunit p48B, + 1 * 45400, subunit p42A, + 1 * 47300, subunit p42B, + 1 * 45800, subunit p42C, + 1 * 44200, subunit p42D, + 1 * 43800, subunit p39A, + 1 * 38500, subunit p39B, + 1 * 37700, subunit p37A, + 1 * 34400, subunit p37B, + 1 * 30200, subunit p30, theoretically determined by GENETYX-MAC 8.0) [Hölzl 2000]; 894000 Da (scanning transmission electron microscopy) [Hölzl 2000]

Enzyme: EC 3.4.25.1: proteasome endopeptidase complex.
Names used in Saccharomyces cerevisiae: 20S proteasome [Wojcikiewicz 2003, Marques 2007, Iwanczyk 2006, Groll 2006]; 26S proteasome [Isono 2007]; 20S CP [Kim 2011]; 20S protease core [Kim 2011]; 20S CP (core particle of the proteasome 20S) [Yashiroda 2015]; Scl1 [de la Pena 2018]
Protein in Trypanosoma brucei: studied in [To 1997, Lomo 1997]; O96780, O96787, O96788, Q9BMX8, 20SPA3 (Q9GU36), Q9GU37, PSB3 (Q9NDA1), PSA4 (Q9NDA2), psa7 (Q9NDA3), PSB5 (Q9NHC5), PSB4 (Q9NHC6), Q9U793, Q9U794, Q9XZG5 (O96780: beta2 subunit; O96787: beta1 subunit; O96788: alpha6 subunit; Q9BMX8: beta7 subunit; 20SPA3 (Q9GU36): alpha3 subunit; Q9GU37: alpha1 subunit; PSB3 (Q9NDA1): beta3 subunit; PSA4 (Q9NDA2): alpha4 subunit; psa7 (Q9NDA3): alpha7 subunit; PSB5 (Q9NHC5): beta5 subunit; PSB4 (Q9NHC6): beta4 subunit; Q9U793: alpha2 subunit; Q9U794: beta6 subunit; Q9XZG5: alpha5 subunit) [Wang 2003]
Names used in Trypanosoma brucei: 20S proteasome [Wang 2003]
Protein in Struthio camelus: ostrich [Klinkradt 1997]; studied in [Thomas 2002]
Protein in Drosophila melanogaster: studied in [Hilt 1994, Rivett 1993, Adam 2004, Mueller 2006]; Rpt6 (O18413), Rpn3 (P25161), Rpn8 (P26270), Rpt2 (P48601), Rpn10 (P55035), Rpn9 (Q7KMP8), Rpt4 (Q9U7A2), Rpn7 (Q9V3G7), Rpn11 (Q9V3H2), Rpn2 (Q9V3P6), Rpt5 (Q9V3V6), Rpn5 (Q9V3Z4), Rpt3 (Q9V405), Rpn12 (Q9V436), Rpn1 (Q9VW54), Uch-L5 (Q9XZ61) (subunit p42B; subunit p48B; Rpt6 (O18413): subunit p42C; Rpn3 (P25161): subunit P58; Rpn8 (P26270): subunit p39B; Rpt2 (P48601): subunit P56; Rpn10 (P55035): subunit p54; Rpn9 (Q7KMP8): subunit p39A; Rpt4 (Q9U7A2): subunit p42D; Rpn7 (Q9V3G7): subunit p42A; Rpn11 (Q9V3H2): subunit p37A; Rpn2 (Q9V3P6): subunit p110; Rpt5 (Q9V3V6): subunit p50; Rpn5 (Q9V3Z4): subunit p55; Rpt3 (Q9V405): subunit p48A; Rpn12 (Q9V436): subunit p30; Rpn1 (Q9VW54): subunit p97; Uch-L5 (Q9XZ61): subunit p37B) [Hölzl 2000]

References:
[To 1997] To, W.Y.; Wang, C.C. Identification and characterization of an activated 20S proteasome in Trypanosoma brucei (1997), FEBS Lett., 404, 253-262.
[Lomo 1997] Lomo, P.O.; Coetzer, T.H.T.; Lonsdale-Eccles, J.D. Characterization of a multicatalytic proteinase complex (20S proteasome) from Trypanosoma brucei brucei (1997), Immunopharmacology, 36, 285-293.
[Klinkradt 1997] Klinkradt, S.; Naude, R.J.; Muramoto, K.; Oelofson, W. Purification and characterization of proteasome from ostrich liver (1997), Int. J. Biochem. Cell Biol., 29, 611-622.
[Hilt 1994] Hilt, W.; Heinemeyer, W.; Wolf, D.H. Studies on the yeast proteasome uncover its basic structural features and multiple in vivo functions (1994), Enzyme Protein, 47, 189-201.
[Rivett 1993] Rivett, J. Proteasomes: Multicatalytic proteinase complexes (1993), Biochem. J., 291, 1-10.
[Thomas 2002] Thomas, A.R.; Oosthuizen, V.; Naude, R.J.; Muramoto, K. Purification and characterization of the 20S proteasome from ostrich skeletal muscle (2002), Biol. Chem., 383, 1267-1270.
[Wang 2003] Wang, C.C.; Bozdech, Z.; Liu, C.l.; Shipway, A.; Backes, B.J.; Harris, J.L.; Bogyo, M. Biochemical analysis of the 20 S proteasome of Trypanosoma brucei (2003), J. Biol. Chem., 278, 15800-15808.
[Wojcikiewicz 2003] Wojcikiewicz, R.J.H.; Xu, Q.; Webster, J.M.; Alzayady, K.; Gao, C. Ubiquitination and proteasomal degrdn. of endogenous and exogenous inositol 1,4,5-trisphosphate receptors in aT3-1 anterior pituitary cells (2003), J. Biol. Chem., 278, 940-947.
[Hölzl 2000] Hölzl, H.; Kapelari, B.; Kellermann, J.; Seemuller, E.; Sümegi, M.; Udvardy, A.; Medalia, O.; Sperling, J.; Müller, S.A.; Engel, A.; Baumeister, W. The regulatory complex of Drosophila melanogaster 26S proteasomes: subunit composition and localization of a deubiquitylating enzyme (2000), J. Cell Biol., 150, 119-129.
[Groll 2001] Groll, M.; Koguchi, Y.; Huber, R.; Kohno, J. Crystal structure of the 20 S proteasome:TMC-95A complex: a non-covalent proteasome inhibitor (2001), J. Mol. Biol., 311, 543-548.
[Adam 2004] Adam, G.; Gausz, J.; Noselli, S.; Kurucz, E.; Ando, I.; Udvardy, A. Tissue- and developmental stage-specific changes in the subcellular localization of the 26S proteasome in the ovary of Drosophila melanogaster (2004), Gene Expr. Patterns, 4, 329-333.
[Mueller 2006] Mueller, D.; Nagel, A.C.; Maier, D.; Preiss, A. A molecular link A molecular link between Hairless and Pros26.4, a member of the AAA-ATPase subunits of the proteasome 19S regulatory particle in Drosophila (2006), J. Cell Sci., 119, 250-258.
[Groll 2005] Groll, M.; Huber, R. Purification, crystallization, and X-ray analysis of the yeast 20S proteasome (2005), Methods Enzymol., 398, 329-336.
[Marques 2007] Marques, A.J.; Glanemann, C.; Ramos, P.C.; Dohmen, R.J. The C-terminal extension of the beta7 subunit and activator complexes stabilize nascent 20 S proteasomes and promote their maturation (2007), J. Biol. Chem., 282, 34869-34876.
[Iwanczyk 2006] Iwanczyk, J.; Sadre-Bazzaz, K.; Ferrell, K.; Kondrashkina, E.; Formosa, T.; Hill, C.P.; Ortega, J. Structure of the Blm10-20 S proteasome complex by cryo-electron microscopy. Insights into the mechanism of activation of mature yeast proteasomes (2006), J. Mol. Biol., 363, 648-659.
[Isono 2007] Isono, E.; Nishihara, K.; Saeki, Y.; Yashiroda, H.; Kamata, N.; Ge, L.; Ueda, T.; Kikuchi, Y.; Tanaka, K.; Nakano, A.; Toh-e, A. The assembly pathway of the 19S regulatory particle of the yeast 26S proteasome (2007), Mol. Biol. Cell, 18, 569-580.
[Groll 2006] Groll, M.; Berkers, C.R.; Ploegh, H.L.; Ovaa, H. Crystal structure of the boronic acid-based proteasome inhibitor bortezomib in complex with the yeast 20S proteasome (2006), Structure, 14, 451-456.
[Kim 2011] Kim, H.M.; Yu, Y.; Cheng, Y. Structure characterization of the 26S proteasome (2011), Biochim. Biophys. Acta, 1809, 67-79.
[Kaake 2010] Kaake, R.M.; Milenkovic, T.; Przulj, N.; Kaiser, P.; Huang, L. Characterization of cell cycle specific protein interaction networks of the yeast 26S proteasome complex by the QTAX strategy (2010), J. Proteome Res., 9, 2016-2029.
[Yashiroda 2015] Yashiroda, H.; Toda, Y.; Otsu, S.; Takagi, K.; Mizushima, T.; Murata, S. N-terminal alpha7 deletion of the proteasome 20S core particle substitutes for yeast PI31 function (2015), Mol. Cell. Biol., 35, 141-152.
[de la Pena 2018] de la Pena, A.H.; Goodall, E.A.; Gates, S.N.; Lander, G.C.; Martin, A. Substrate-engaged 26S proteasome structures reveal mechanisms for ATP-hydrolysis-driven translocation (2018), Science, 362, 6418 .